Automatic matches of the figure's words to Homo sapiens gene names (unchecked): SHH, NOTCH4, NOTCH2, NOTCH1, NOTCH3, PTCH1, SMO, SMAD5, SMAD1, GLI2, GLI3, GLI1, STAT3, SMAD4, TNFAIP3, BMI1, TRRAP, OLIG2, IL6

Caption: Signaling pathway in glioma stem cell.BMP: bone morphogenetic proteins; BMPR: BMP receptor; Ptch: patched gene; SHH: Sonic hedgehog homolog; STAT: signal transducers and activators of transcription; Smo: smoothened gene; TNFAIP: tumor necrosis factor alpha-induced protein; TRRAP: transformation/transcription domain-associated protein.
Paper: Aberrant Signaling Pathways in Glioma. Mitsutoshi Nakada, et al. Cancers (Basel). 2011 Sep;3(3):3242-3278. PMC3759196, F9
Pathway figure: Aberrant Signaling Pathways in Glioma
